MNXR105203: Vitamin D3 exchange

Reaction: calciol [side 1] = calciol [side 2]
Mass and charge balanced. Transport between compartments.

The same reaction in each source database:
- BiGG EX_vitd3_e (Vitamin D3 exchange): Calciol; (+)-Vitamin D3 [model boundary] = Calciol; (+)-Vitamin D3 [extracellular]
- BiGG SK_vitd3_c (Sink vitd3): Calciol; (+)-Vitamin D3 [model boundary] = Calciol; (+)-Vitamin D3 [cytosol]
- BiGG VITD3t (Vitamin D3 release): Calciol; (+)-Vitamin D3 [extracellular] = Calciol; (+)-Vitamin D3 [cytosol]
- BiGG VITD3t2 (Vitamin D3 uptake): Calciol; (+)-Vitamin D3 [cytosol] = Calciol; (+)-Vitamin D3 [extracellular]
- BiGG VITD3tm (Vitamin D3 transport from mitochondria): Calciol; (+)-Vitamin D3 [cytosol] = Calciol; (+)-Vitamin D3 [mitochondrion]
- BiGG VITD3tm3 (Vitamin D3 transport in mitochondria): Calciol; (+)-Vitamin D3 [mitochondrion] = Calciol; (+)-Vitamin D3 [cytosol]
- VMH VITD3t: calciol [cytosol] => calciol [extracellular]
- VMH VITD3t2: calciol [extracellular] => calciol [cytosol]
- VMH VITD3tm: calciol [mitochondrion] => calciol [cytosol]
- VMH VITD3tm3: calciol [cytosol] => calciol [mitochondrion]
